Paper: PMC13076009
Pathway figure: Mechanistic Scheme for the Formation of a Deprotonated Intermediate (IM) Along the Reaction Pathway of Substrate 12h
